MNXR184044: reaction in the MetaNetX namespace

Reaction: gibberellin A12 + Reduced flavin + O2 = Flavin + 16alpha, 17-epoxy gibberellin A12 + H2O
Not balanced or not checked.
Compounds:
- gibberellin A12 (MNXM496901; chebi:58627), C20H26O4, charge -2, SMILES C=C1C[C@]23C[C@H]1CC[C@H]2[C@]1(C)CCC[C@@](C)(C(=O)[O-])[C@H]1[C@@H]3C(=O)[O-]
- Reduced flavin (MNXM728242; seedM:cpd21035), C12H11N4O2*, charge 0, SMILES [*]N1C2=CC(C)=C(C)C=C2NC2C(=O)NC(=O)N=C21
- O2 (MNXM735438; chebi:15379), O2, charge 0, SMILES O=O
- Flavin (MNXM729101; seedM:cpd11630), C12H9N4O2*, charge 0, SMILES [*]N1C2=CC(C)=C(C)C=C2N=C2C(=O)NC(=O)N=C21
- 16alpha, 17-epoxy gibberellin A12 (MNXM741712; metacycM:CPD-12353), C20H26O5, charge -2, SMILES C[C@@]12CCC[C@@](C)(C(=O)[O-])[C@H]1[C@H](C(=O)[O-])[C@@]13C[C@@H](CC[C@@H]21)C1(CO1)C3
- H2O (WATER; mnx:WATER), H2O, charge 0, SMILES [H]O[H]

The same reaction in each source database:
- ModelSEED rxn41423: O2 + Gibberellin A12 + Reduced flavin = H2O + H+ + Flavin + 16alpha, 17-epoxy GA12
